Nqo1, NAD(P)H dehydrogenase, quinone 1 (Mus musculus)
=====================================================

Lipid-related gene in the LIPID MAPS Proteome Database (LMP001238). Gene ID 18104. UniProt Q542Y0.

Synonyms: AV001255; Dia4; Dtd; Nmo-1; Nmo1; Nmor1; Ox-1; Ox1; Qr1
Map Location: 8 D3 8 54.08 cM
GO function: poly(A) RNA binding (IEA); superoxide dismutase activity (IEA); NAD(P)H dehydrogenase (quinone) activity (IDA)
GO process: aging (IEA); negative regulation of catalytic activity (IDA); oxidation-reduction process (IDA); positive regulation of neuron apoptotic process (IEA); response to estradiol (IEA); response to ethanol (IEA); response to nutrient (IEA); response to oxidative stress (IMP)
GO component: cytosol (IEA); extracellular vesicular exosome (IEA); neuronal cell body (IEA)
Domains: Flavodoxin-like fold; Flavoprotein-like